ERAP1-ERAP2 endoplasmic reticulum aminopeptidase complex
Organism: Homo sapiens
Complex Portal accession: CPX-8736

Zn2+ aminopeptidases required for peptide trimming. Generates antigenic peptides from N-terminally elongated precursors to fit them to the correct length required for presentation on MHC class I molecules May also degrade some antigenic peptides to lengths too short to allow binding onto MHC-I. Both enzymes are active as monomers however heterodimer formation could result in synergistic effects, in that ERAP1 shows a preference for hydrophbic N-terminal amino acids, ERAP2 for positively charged and also ERAP1 cleaves peptides longer than 9 amino acids, while ERAP2 can efficiently trim shorter peptides

Gene Ontology: endoplasmic reticulum (GO:0005783); aminopeptidase activity (GO:0004177); antigen processing and presentation of peptide antigen via MHC class I (GO:0002474); peptidase complex (GO:1905368)

Components:
1. zinc(2+) (CHEBI:29105)
2. ERAP2 (Endoplasmic reticulum aminopeptidase 2, UniProt Q6P179)
3. ERAP1 (Endoplasmic reticulum aminopeptidase 1, UniProt Q9NZ08)

EC: 3.4.11
Evidence: physical interaction evidence used in manual assertion (ECO:0000353); intact:EBI-48440726
References: PMID 15908954, PMID 35514997